Relations of Homo sapiens FOXO3 in Comparative Toxicogenomics Database, through Pathway Commons
This database curates links between chemicals and genes. Its gene-to-gene pairs are inferred by rule, often only because both genes are linked to the same chemical, so the cited papers may not show a direct effect.

FOXO3 changes the state of CASP3 [PMID 35259468]; MAP1LC3B [PMID 33146789].
FOXO3 controls consumption of N-nitrosodiethylamine [PMID 24954032].
FOXO3 controls expression of ATG12 [PMID 33146789]; ATG16L1 [PMID 33146789]; ATG16L2 [PMID 33146789]; ATG5 [PMID 24582693, 33146789]; BBC3 [PMID 11463392, 11572983, 14684737, 14729977, 18676979, 20978166 and 8 more]; BCL2; BCL2L11 [PMID 11050388, 12637528, 12913110, 14976264, 14981546, 15824087 and 14 more]; BECN1 [PMID 33127495, 33146789]; BIRC2; BIRC3; BIRC5; BNIP3 [PMID 33127495]; BNIP3L; CAT [PMID 11884717, 24167160, 25007762, 26052839, 26523980, 26700816 and 3 more]; CCL2 [PMID 33146789]; CCND1 [PMID 21179458]; CDKN1B [PMID 10783894, 11094066, 11313917, 14976264, 14981546, 15905404 and 9 more]; CXCL8 [PMID 33146789]; CYBA [PMID 33146789]; FASLG [PMID 8668165, 10102273, 11463377, 14576824, 14701673, 14976264 and 7 more]; FOXO1 [PMID 33146789]; GPX1 [PMID 33146789]; IL10; IL6 [PMID 33146789]; LDLR [PMID 32913121].
FOXO3 controls expression of NFE2L2 [PMID 33146789]; NOS3 [PMID 23583951]; PCSK9 [PMID 32913121]; RUNX2; SLC35D2 [PMID 33146789]; SOD2 [PMID 12239572, 16038020, 19648934, 21536589, 21705328, 24040102 and 5 more]; TNF; TNFRSF10A [PMID 21179458]; TNFRSF10B [PMID 21179458]; TNFRSF1B; TNFRSF8; TNFRSF9; TNFSF10 [PMID 26470730]; VEGFA [PMID 31421153].
FOXO3 has its expression controlled by APP; FOXO1 [PMID 16709600]; HIF1A [PMID 25108166]; INS; MAT2B [PMID 23814050]; MDM2 [PMID 25431082]; PARP1 [PMID 25533949]; PIK3CA [PMID 20453058]; PKM [PMID 21713995]; SIRT1 [PMID 23022493]; TNF [PMID 22988968].
FOXO3 has its state changed by AQP7 [PMID 11972053, 32406909]; AQP9 [PMID 11972053, 19341753, 32406909]; AS3MT [PMID 28537708, 32406909]; CTSL [PMID 23968587, 32406909]; EGR3 [PMID 23673518]; GSTO1 [PMID 16930657, 32406909]; IGF1; MDM2 [PMID 20840854]; MIR34A [PMID 28688900]; OGA; OGT [PMID 23029544]; PGR [PMID 22266097]; PNP [PMID 12928150, 19248796, 32406909]; PTGS2 [PMID 23673518]; RAD50 [PMID 23673518]; SIRT1 [PMID 14976264, 20129246, 23665396, 25472572, 28688900]; SIRT3 [PMID 12239572, 14976264, 19652361, 20129246, 23665396, 24167160 and 7 more]; SLCO1B1 [PMID 16479312, 32406909].
FOXO3 is affected by (+)-Tetrandrine [PMID 30123091]; (+)-catechin [PMID 24763279]; (S)-naringenin [PMID 36235125]; 1-[4,4-bis(4-fluorophenyl)butyl]-4-[4-chloro-3-(trifluoromethyl)phenyl]-4-piperidinol [PMID 35530161]; 17beta-estradiol [PMID 19167446, 24954032, 26470790, 30682495, 35192832]; 17beta-hydroxy-5alpha-androstan-3-one [PMID 29581250]; 2,2',4,4',5,5'-hexachlorobiphenyl [PMID 20840854, 24954032]; 2,2',4,4'-Tetrabromodiphenyl ether [PMID 19095052]; 2,3',4,4',5-Pentachlorobiphenyl [PMID 25644787]; 2,3,7,8-tetrachlorodibenzodioxine [PMID 22266097, 24954032]; 2-(2-amino-3-methoxyphenyl)chromen-4-one [PMID 20012470]; 2-methylcholine [PMID 21179406]; 3,3',4,4',5-pentachlorobiphenyl [PMID 20840854]; 4-phenylbutyric acid [PMID 33127495]; 8-Br-cAMP [PMID 16709600]; Arsenic Trioxide [PMID 22521957, 22988968, 29944906, 31421153, 31539632]; BKM120 [PMID 31539632]; CGP 52608 [PMID 28238834]; Copper [PMID 30911355]; DDE [PMID 27589886]; Enterolactone [PMID 19167446]; GSK690693 [PMID 35259468]; Glucose [PMID 37417536]; Glyphosate [PMID 31295307]; Hydrogen [PMID 26271894].
FOXO3 is affected by KN-93 [PMID 23673518]; L-ascorbic acid [PMID 32913121]; LY294002 [PMID 16179367, 19211844, 23099361, 25644787, 26470790]; N(alpha)-methyl-L-tryptophan [PMID 31054353]; N,N,N',N'-tetrakis(2-pyridylmethyl)ethylenediamine [PMID 12756304]; N-acetyl-L-cysteine [PMID 30169763, 30917517]; N-benzyloxycarbonyl-L-leucyl-L-leucyl-L-leucinal [PMID 31421153]; Resveratrol [PMID 17513867, 18077353, 18222423, 20012470, 21179458, 21209944 and 11 more]; SB 203580 [PMID 23673518]; Selenium [PMID 17339365]; Silver [PMID 26014281]; Tomentosin [PMID 30917517]; aflatoxin B1 [PMID 30157460]; all-trans-retinoic acid [PMID 23830798]; alpha-naphthoflavone [PMID 22266097]; amidotrizoic acid [PMID 21036957, 25603236]; anthra[1,9-cd]pyrazol-6(2H)-one [PMID 26470730, 30169763]; arsenite(3-) [PMID 24024143, 32406909]; atrazine [PMID 22378314]; avermectin [PMID 33381906]; benzo[a]pyrene [PMID 20840854, 24954032, 27901495]; benzo[a]pyrene diol epoxide I [PMID 35038060]; benzo[e]pyrene [PMID 30157460]; berberine [PMID 26712469]; bisphenol A [PMID 32145629, 36235125, 36982678].
FOXO3 is affected by cabazitaxel [PMID 32525019]; cadmium dichloride [PMID 23673518, 30682495, 33127495]; caffeine [PMID 35688186]; carbamazepine [PMID 24752500]; casticin [PMID 27862857]; chelator [PMID 30911355]; chitosan [PMID 36706893]; cisplatin [PMID 21092744, 24823295, 27392435, 29944906]; cobalt dichloride [PMID 19376846]; copper(II) sulfate [PMID 19549813]; coumarin [PMID 35688186]; coumestrol [PMID 19167446]; crocidolite asbestos [PMID 17331233]; cyclosporin A [PMID 20106945]; cylindrospermopsin [PMID 23726867]; deoxynivalenol [PMID 30169763]; diazinon [PMID 22964155]; diclofenac [PMID 24752500]; diethyl maleate [PMID 33545341]; dioxygen [PMID 25472572]; dorsomorphin [PMID 26271894, 35530161]; doxorubicin [PMID 17935137, 25856345, 29803840, 35987278]; eckol [PMID 24700636]; enzyme inhibitor [PMID 23301498]; erlotinib hydrochloride [PMID 23099361].
FOXO3 is affected by ethanol [PMID 26470730]; etoposide [PMID 17935137]; fluoride salt [PMID 34780879]; fostriecin [PMID 24954032]; fulvestrant [PMID 26470790, 30682495]; gefitinib [PMID 18089711]; genistein [PMID 28688900]; hydrogen peroxide [PMID 16709600, 25108166]; icariin [PMID 25472572]; isobutanol [PMID 29432896]; isoflavones [PMID 17374662]; lead(0) [PMID 28903495]; leflunomide [PMID 28988120]; luteolin [PMID 32268164]; medroxyprogesterone acetate [PMID 16709600]; methapyrilene [PMID 30157460]; mifepristone [PMID 22266097]; motexafin gadolinium [PMID 16357179]; nefazodone [PMID 27288927]; nickel dichloride [PMID 17312168]; nicotinamide [PMID 23022493, 25472572, 26712469]; nitroxoline [PMID 31638783]; okadaic acid [PMID 24954032]; oleanolic acid [PMID 35690101]; organotin compound [PMID 32525019].
FOXO3 is affected by ozone [PMID 35430440]; paracetamol [PMID 18544908, 21420995, 26690555]; perfluorononanoic acid [PMID 32588087]; perfluorooctane-1-sulfonic acid [PMID 27589886]; phorbol 13-acetate 12-myristate [PMID 21705328]; pinostrobin [PMID 37777166]; platycodin D [PMID 25431082]; quercetin [PMID 23099361, 25108166, 36982678]; radioopaque medium [PMID 25603236]; raloxifene hydrochloride [PMID 26470790]; remdesivir [PMID 35417658]; salubrinal [PMID 33127495]; sirolimus [PMID 21092744]; sodium arsenite [PMID 23219847, 30123091]; tamoxifen [PMID 26470790]; tris(2-chloroethyl) phosphate [PMID 30090360]; tyrphostin AG 1478 [PMID 26470790]; urethane [PMID 28818685]; valproic acid [PMID 19101580, 28001369, 28853863, 29154799, 29201983]; wortmannin [PMID 17935137, 20936651, 23673518, 24024143, 25856345]; xanthohumol [PMID 35259468]; zinc acetate [PMID 16357179]; zinc sulfate [PMID 12756304].
FOXO3 is in a complex with ATG12; ATG5; BCL2; BCL2L11; BECN1; CDKN1B; FASLG; G3BP1; NOS3; RORA; RUNX2; SIRT1 [PMID 14976264]; TNFSF10.